Reaction: (1R,10aS)-1,4,10,10a-Tetrahydrophenazine-1-carboxylate <=> (1R)-1,4,5,10-Tetrahydrophenazine-1-carboxylate
KEGG reaction R11571

Equation
(1R,10aS)-1,4,10,10a-Tetrahydrophenazine-1-carboxylate <=> (1R)-1,4,5,10-Tetrahydrophenazine-1-carboxylate

Compounds
  (1R,10aS)-1,4,10,10a-Tetrahydrophenazine-1-carboxylate (C21411, C13H12N2O2)
  (1R)-1,4,5,10-Tetrahydrophenazine-1-carboxylate (C21413, C13H12N2O2)

Substrate-product pairs
  (1R,10aS)-1,4,10,10a-Tetrahydrophenazine-1-carboxylate / (1R)-1,4,5,10-Tetrahydrophenazine-1-carboxylate (RC03477)

Pathways
  Phenazine biosynthesis (map00405)
  Biosynthesis of secondary metabolites (map01110)

Comment
  spontaneous

Cross-references
  RHEA: 49947
